GMP biosynthesis via salvage pathway in Staphylococcus aureus (strain MW2)

Class: Purine metabolism

Sub-pathway: GMP from guanine
Step 1 of 1: Hypoxanthine-guanine phosphoribosyltransferase, gene hpt (MW0465), UniProt P65828, EC 2.4.2.8
  hypoxanthine + 5-phospho-alpha-D-ribose 1-diphosphate => IMP + diphosphate [RHEA:17973]
  guanine + 5-phospho-alpha-D-ribose 1-diphosphate => GMP + diphosphate [RHEA:25424]
  Cofactors: Mg(2+)
  Location: Cytoplasm
  Function: Purine salvage pathway enzyme that catalyzes the transfer of the ribosyl-5-phosphate group from 5-phospho-alpha-D-ribose 1-diphosphate (PRPP) to the N9 position of the 6-oxopurines hypoxanthine and guanine to form the corresponding ribonucleotides IMP (inosine 5'-monophosphate) and GMP (guanosine 5'-monophosphate), with the release of PPi.
  Evidence for the pathway: by similarity
